alcama (ZFIN:ZDB-GENE-990415-30)
Organism: Danio rerio
Type: Gene Ontology causal activity model

Annotated activities:
- alcama has identical protein binding [direct assay: PMID 18296487]
- alcama acts causally upstream of or within neural crest cell differentiation [mutant phenotype: PMID 21073867]
- alcama acts causally upstream of or within heart looping [mutant phenotype: PMID 23533583]
- alcama acts causally upstream of or within embryonic viscerocranium morphogenesis [mutant phenotype: PMID 21073867]
- alcama acts causally upstream of or within retina morphogenesis in camera-type eye [mutant phenotype: PMID 19107846]
- alcama acts causally upstream of or within axonogenesis [mutant phenotype: PMID 19107846]
- alcama acts causally upstream of or within neuron differentiation [mutant phenotype: PMID 19107846]
Other statements:
- alcama (located in axon) [direct assay: PMID 19107846]